EC 1.11.1.2: NADPH peroxidase (BRENDA)
Reaction: NADPH + H+ + H2O2 = NADP+ + 2 H2O
Class: Oxidoreductases > Acting on a peroxide as acceptor > Peroxidases
Synonyms: NADHP2 peroxidase, NADP peroxidase, NADPH peroxidase, nicotinamide adenine dinucleotide phosphate peroxidase, TPN peroxidase, TPNH peroxidase, triphosphopyridine nucleotide peroxidase
BRENDA pathways: non-pathway related

Conn, E.E.; Kraemer, L.M.; Liu, P.N.; Vennesland, B. The aerobic oxidation of recuced triphosphopyridine nucleotide by a wheat germ enzyme system (1952), J. Biol. Chem., 194, 143-151.
Organisms: Triticum aestivum
Substrates and products: NADH + H2O2 -> NAD+ + H2O (25% of the rate with NADPH); NADPH + H2O2 -> NADP+ + H2O
Activators (+): O2 (aerobic conditions required for reaction)
Inhibitors (-): ascorbic acid; azide; cyanide; cysteine; hydroxylamine; methylene blue
Source tissue: germ
Thermal stability: 100 °C (no activity after 1 min)
Storage: -15°C, pH 7, months, no loss of activity

DeBari, V.A.; Neddle, M.A.; Bennun, A. Catalase as a manganese-dependent NADPH peroxidase (1985), 609th Meeting, Leeds, Biochemical Society Transactions, 13, 125-126.
Organisms: Homo sapiens
Substrates and products: NADPH + H2O2 -> NADP+ + H2O
Metals and ions: Mn2+ (inhibitory)
Source tissue: erythrocyte

Davydova, M.N.; Sabirova, R.Z. Anti-oxidant defense of the cell Desulfovibrio desulfuricans B-1388 (2003), Anaerobe, 9, 39-41.
Organisms: Desulfovibrio desulfuricans, Desulfovibrio desulfuricans B-1388
Protein: B-1388 strain [Desulfovibrio desulfuricans, Desulfovibrio desulfuricans B-1388]
Substrates and products: NADPH + H+ + H2O2 -> NADP+ + 2 H2O [Desulfovibrio desulfuricans, Desulfovibrio desulfuricans B-1388]
Specific activity: 35.3 µmol/min/mg (cells in exponential phase growth) [Desulfovibrio desulfuricans]; 39.6 µmol/min/mg (cells in stationary phase growth) [Desulfovibrio desulfuricans]
Localisation: cytoplasm (30% of the total activity) [Desulfovibrio desulfuricans]; periplasm (70% of the total activity) [Desulfovibrio desulfuricans]
Purification: partial, separation of subcellular fractions [Desulfovibrio desulfuricans]
Names used: NADPH peroxidase [Desulfovibrio desulfuricans]

Graber, J.R.; Breznak, J.A. Physiology and nutrition of Treponema primitia, an H2/CO2-acetogenic spirochete from termite hindguts (2004), Appl. Environ. Microbiol., 70, 1307-1314.
Organisms: Treponema primitia
Protein: strains ZAS-1 and ZAS-2
Specific activity: 0.003 µmol/min/mg (strain ZAS-1); 0.005 µmol/min/mg (strain ZAS-2)
Names used: NADPH peroxidase